3'-dimethylaminoflavone
Mus musculus, Comparative Toxicogenomics Database, MeSH C503868

Interactions in context:
- 3'-dimethylaminoflavone inhibits the reaction [Tetrachlorodibenzodioxin results in increased activity of AHR protein] (PMID 12644593)
